SMPD1 (sphingomyelin phosphodiesterase 1)
Homo sapiens, PhosphoSitePlus regulatory sites

Protein type: EC 3.1.4.12; Lipid Metabolism - sphingolipid; Phosphodiesterase
UniProt: P17405

Modified sites with a known effect (1):
- S510 phosphorylation: DGNYSGSsHVVLDHE | domain ASMase_C | function: intracellular localization; enzymatic activity, induced | process: apoptosis, induced | PMID 17303575; 17698617
